MNXR176126: RXN-11666.c

Reaction: 2-(L-cystein-S-yl)-2-(1H-indol-3-yl)-acetonitrile + NADPH = dihydrocamalexic acid + NADP(+) + hydrogen cyanide
Not balanced or not checked.
Compounds:
- 2-(L-cystein-S-yl)-2-(1H-indol-3-yl)-acetonitrile (MNXM11868; chebi:79191), C13H13N3O2S, charge 0, SMILES N#CC(SC[C@H]([NH3+])C(=O)[O-])C1=CNC2=C1C=CC=C2
- NADPH (MNXM738702; chebi:57783), C21H26N7O17P3, charge -4, SMILES NC(=O)C1=CN([C@@H]2O[C@H](COP(=O)([O-])OP(=O)([O-])OC[C@H]3O[C@@H](N4C=NC5=C4N=CN=C5N)[C@H](OP(=O)([O-])[O-])[C@@H]3O)[C@@H](O)[C@H]2O)C=CC1
- dihydrocamalexic acid (MNXM163356; chebi:47794), C12H10N2O2S, charge 0, SMILES O=C(O)C1CSC(C2=CNC3=C2C=CC=C3)=N1
- NADP(+) (MNXM5; chebi:58349), C21H25N7O17P3, charge -3, SMILES NC(=O)C1=CC=C[N+]([C@@H]2O[C@H](COP(=O)([O-])OP(=O)([O-])OC[C@H]3O[C@@H](N4C=NC5=C4N=CN=C5N)[C@H](OP(=O)([O-])[O-])[C@@H]3O)[C@@H](O)[C@H]2O)=C1
- hydrogen cyanide (MNXM727657; chebi:18407), CHN, charge 0, SMILES [H]C#N

The same reaction in each source database:
- ModelSEED rxn22036 (RXN-11666.c): NADPH + 2-amino-3-{[cyano(1H-indol-3-yl)methyl]sulfanyl}propanoic acid = NADP + 4 H+ + HCN + 2-(indole-3-yl)-4,5-dihydro-1,3-thiazole-4-carboxylic acid
- ModelSEED rxn22037 (RXN-11666.v): NADPH + 2-amino-3-{[cyano(1H-indol-3-yl)methyl]sulfanyl}propanoic acid = NADP + 4 H+ + HCN + 2-(indole-3-yl)-4,5-dihydro-1,3-thiazole-4-carboxylic acid
